Pathway: gluconeogenesis
Organism: Deinococcus geothermalis (strain DSM 11300 / CIP 105573 / AG-3a)

Class: Carbohydrate biosynthesis

Member: Phosphoenolpyruvate carboxykinase (ATP), gene pckA (Dgeo_1196), UniProt Q1IZ41, EC 4.1.1.49
  oxaloacetate + ATP = phosphoenolpyruvate + ADP + CO2 [RHEA:18617]
  Cofactors: Mn(2+)
  Location: Cytoplasm
  Evidence for the pathway: by sequence model
Member: Glucose-6-phosphate isomerase, gene pgi (Dgeo_1304), UniProt Q1IYT4, EC 5.3.1.9
  alpha-D-glucose 6-phosphate = beta-D-fructose 6-phosphate [RHEA:11816]
  Location: Cytoplasm
  Evidence for the pathway: by sequence model
Member: Triosephosphate isomerase, gene tpiA (Dgeo_1135), UniProt Q1IZA2, EC 5.3.1.1
  D-glyceraldehyde 3-phosphate = dihydroxyacetone phosphate [RHEA:18585]
  Location: Cytoplasm
  Evidence for the pathway: by sequence model
